Brimonidine Drug Metabolism Action Pathway (PW144606)

Organism: Homo sapiens
Category: Drug Action

Compounds and other labels in the diagram
Brimonidine